EC 2.3.3.3: citrate (Re)-synthase (BRENDA)
Reaction: acetyl-CoA + H2O + oxaloacetate = citrate + CoA
Class: Transferases > Acyltransferases > Acyl groups converted into alkyl groups on transfer
Synonyms: (R)-citrate synthase, cbdbA1708, citrate oxaloacetate-lyase [(pro-3-R)-CH2COO-acetyl-CoA], Re-citrate synthase, Re-citrate-synthase, Re-CS
BRENDA pathways: citric acid cycle; methylaspartate cycle
KEGG pathways: Biosynthesis of secondary metabolites; Glyoxylate and dicarboxylate metabolism; Microbial metabolism in diverse environments
MetaCyc pathways: TCA cycle I (prokaryotic); TCA cycle II (plants and fungi); TCA cycle III (animals); TCA cycle IV (2-oxoglutarate decarboxylase); TCA cycle V (2-oxoglutarate synthase); TCA cycle VI (Helicobacter); TCA cycle VII (acetate-producers); ethene biosynthesis V (engineered); glyoxylate cycle; methylaspartate cycle; mixed acid fermentation; nitrogen remobilization from senescing leaves; partial TCA cycle (obligate autotrophs)

Protein in Clostridium acidi-urici: studied in [Gottschalk 1969, Goschalk 1970, Dittbrenner 1969, Wunderwald 1971, Gottschalk 1972]
Substrates and products in Clostridium acidi-urici: acetyl-CoA + H2O + oxaloacetate -> citrate + CoA (stereospecific for (R)-citrates) [Gottschalk 1969]; acetyl-CoA + H2O + oxaloacetate -> citrate + CoA (no activity with propionyl-CoA, glyoxylate, pyruvate, 2-oxobutyrate, 2-oxoglutarate, 2-oxoisovalerate and 2-oxoisocaproate) [Goschalk 1970]; acetyl-CoA + H2O + oxaloacetate -> citrate + CoA (stereospecific for (R)-citrates, no change from (R)-type to (S)-type in the presence of 4-chloromercuribenzoate) [Dittbrenner 1969]; acetyl-CoA + H2O + oxaloacetate -> citrate + CoA [Wunderwald 1971]; (R)-citryl-CoA + H2O <=> citrate + CoA [Gottschalk 1972]; (R)-malyl-CoA + H2O <=> (R)-malate + CoA [Gottschalk 1972]; acetyl-CoA + H2O + oxaloacetate <=> citrate + CoA (enzyme has acetyl-CoA enolase activity that is induced by 2-oxoglutarate and Co2+) [Gottschalk 1972]
Metals and ions in Clostridium acidi-urici: Mn2+ (0.1 mM, required for maximal activity) [Gottschalk 1969]; Co2+ (can replace Mn2+) [Goschalk 1970]; Zn2+ (activation below 0.02 mM, inhibition above) [Goschalk 1970]
Activators (+) in Clostridium acidi-urici: 2-mercaptoethanol (10-20 mM, reducing reagent is required for maximal activity) [Gottschalk 1969]; glutathione (reducing reagent is required for maximal activity) [Gottschalk 1969]; L-cysteine (reducing reagent is required for maximal activity) [Gottschalk 1969]; 2-mercaptoethanol (purified enzyme does not require 2-mecaptoethanol or anaerobic conditiones for maximal activity) [Goschalk 1970]
Inhibitors (-) in Clostridium acidi-urici: 2-oxoglutarate (5 mM, 64% inhibition, competitive vs. oxaloacetate) [Goschalk 1970]; 4-chloromercuribenzoate (strong inhibition) [Goschalk 1970]; Cd2+ (complete inactivation) [Goschalk 1970]; H2O2 [Goschalk 1970]; Hg2+ (complete inactivation) [Goschalk 1970]; iodoacetamide (strong inhibition) [Goschalk 1970]; not inhibited by 5,5'-dithiobis(2-nitrobenzoate) [Goschalk 1970]; Zn2+ (above 0.02 mM, activation below) [Goschalk 1970]; 4-chloromercuribenzoate (0.04 mM, 73% inhibition) [Dittbrenner 1969]
KM in Clostridium acidi-urici: 0.04 mM for oxaloacetate [Goschalk 1970]; 0.05 mM for acetyl-CoA [Goschalk 1970]; 0.0015 mM for (R)-citryl-CoA [Gottschalk 1972]; 0.02 mM for (R)-malyl-CoA [Gottschalk 1972]
Specific activity in Clostridium acidi-urici: 5.5 µmol/min/mg [Goschalk 1970]
pH optimum in Clostridium acidi-urici: 8-8.5 (sharp decrease in activity above) [Gottschalk 1969]; 8 [Gottschalk 1972]
pH range in Clostridium acidi-urici: 6.5-8.5 (approx. 50% activity at pH 7.0) [Gottschalk 1969]
Storage in Clostridium acidi-urici: refrigerator, 24 h, 10% loss of activity [Gottschalk 1969]
Oxidation stability in Clostridium acidi-urici: reducing reagents and anaerobic conditions are required for maximal activity [Gottschalk 1969]
Purification in Clostridium acidi-urici: isoelectric precipitation, DEAE-cellulose, DEAE-Sephadex [Gottschalk 1969]; isoelectric precipitate, DEAE-cellulose, ammonium sulfate, DEAE-Sephadex, ammonium sulfate, gel filtration [Goschalk 1970]

Protein in Syntrophus aciditrophicus: studied in [Kim 2015, Kim 2013]
Natural substrates and products in Syntrophus aciditrophicus: acetyl-CoA + H2O + oxaloacetate -> citrate + CoA [Kim 2015]; acetyl-CoA + H2O + oxaloacetate -> (R)-citrate + CoA (specific substrates) [Kim 2013]
Substrates and products in Syntrophus aciditrophicus: no activity with propionyl-CoA, 2-oxoglutarate, pyruvate, and 2-oxo-3-methylbutanoate [Kim 2013]
Metals and ions in Syntrophus aciditrophicus: Ca2+ (the enzyme contains stoichiometric amounts of Ca2+ (0.9 Ca/73 kDa)) [Kim 2013]; Co2+ (Co2+ increases the activity by about 70% compared with that obtained withMn2+) [Kim 2013]; Mg2+ (Mg2+ has no effect at all on enzyme activity) [Kim 2013]; Mn2+ (assays are performed in the presence of 0.2 mM MnCl2) [Kim 2013]; Zn2+ (the EDTA-inactivated enzyme regains activity by addition Zn2+ at final concentrations of 0.2 mM) [Kim 2013]
Inhibitors (-) in Syntrophus aciditrophicus: 2-oxoglutarate (40% inhibition at 10 mM) [Kim 2013]; 4-hydroxymercuribenzoate (complete inhibition at 0.1 mM) [Kim 2013]; 5,5'-dithiobis-2-nitrobenzoate (30% inhibition at 10 mM) [Kim 2013]; ATP (30% inhibition at 10 mM) [Kim 2013]; citrate (40% inhibition at 10 mM) [Kim 2013]; EDTA (complete inhibition at 0.2 mM) [Kim 2013]; not inhibited by 5 mM NADH [Kim 2013]
KM in Syntrophus aciditrophicus: 0.085 mM for oxaloacetate (at pH 8.0 and 22°C) [Kim 2013]; 0.13 mM for acetyl-CoA (at pH 8.0 and 22°C) [Kim 2013]
Specific activity in Syntrophus aciditrophicus: 0.72 µmol/min/mg (purified enzyme, in the absence of Mn2+, at pH 8.0 and 22°C) [Kim 2013]; 1.2 µmol/min/mg (purified enzyme, in the presence of 0.2 mM Mn2+, at pH 8.0 and 22°C) [Kim 2013]
Function in Syntrophus aciditrophicus: metabolism (the pathway via Re-citrate synthase contributes 30 to 40% to glutamate biosynthesis in Syntrophus aciditrophicus) [Kim 2015]
Source tissue in Syntrophus aciditrophicus: culture condition:crotonate-grown cell [Kim 2013]
Subunits in Syntrophus aciditrophicus: homotetramer (4 * 65000, SDS-PAGE) [Kim 2013]; homotetramer (4 * 71800, calculated from amino acid sequence) [Kim 2013]; homotetramer (4 * 72891, electrospray-time of flight mass spectrometry) [Kim 2013]
Molecular weight in Syntrophus aciditrophicus: 65000 Da (4 * 65000, SDS-PAGE) [Kim 2013]; 71800 Da (4 * 71800, calculated from amino acid sequence) [Kim 2013]; 72891 Da (4 * 72891, electrospray-time of flight mass spectrometry) [Kim 2013]; 271000 Da (gel filtration) [Kim 2013]
Thermal stability in Syntrophus aciditrophicus: -80 °C (the oxically purified enzyme loses 20% of its activity after each cycle of freezing at -80°C and thawing) [Kim 2013]
Storage in Syntrophus aciditrophicus: -80°C, the oxically purified enzyme, 20% loss of activity after each cycle of freezing at -80°C and thawing [Kim 2013]
Cloning in Syntrophus aciditrophicus: expressed in Escherichia coli BL21 CodonPlus (DE3)-GroEL cells [Kim 2013]
Purification in Syntrophus aciditrophicus: Strep-tactin column chromatography and Superdex 200 gel filtration [Kim 2013]
Names used in Syntrophus aciditrophicus: Re-citrate synthase [Kim 2015, Kim 2013]

Protein in Clostridium kluyveri: studied in [Dittbrenner 1969, Stern 1969, O'Brien 1969]; isoform IPMS2 [Li 2007]
Substrates and products in Clostridium kluyveri: acetyl-CoA + H2O + oxaloacetate -> citrate + CoA (stereospecific for (R)-citrates, no change from (R)-type to (S)-type in the presence of 4-chloromercuribenzoate) [Dittbrenner 1969]; acetyl-CoA + H2O + oxaloacetate -> citrate + CoA [Stern 1969]; acetyl-CoA + H2O + oxaloacetate -> citrate + CoA (stereospecificity of citrate synthase in extracts can be changed reversibly from the (R)-type to the (S)-type by treatment with 4-chloromercuribenzoate) [O'Brien 1969]; acetyl-CoA + H2O + oxaloacetate <=> citrate + CoA [Li 2007]
Metals and ions in Clostridium kluyveri: citrate synthase in extracts is not activated by Mn2+ [Stern 1969]
Inhibitors (-) in Clostridium kluyveri: 4-chloromercuribenzoate (0.04 mM, 27% inhibition) [Dittbrenner 1969]; citrate synthase in extracts is not inhibited by EDTA [Stern 1969]; 4-chloromercuribenzoate (1 mM and 5 mM, 35 and 42% inhibition in extracts of Barker strain, respectively) [O'Brien 1969]; aerobic conditions (50% inactivation in 24 h by aerobic conditions) [Li 2007]; EDTA (0.05 mM, complete inhibition, reactivation by addition of Mg2+, Mn2+, or Co2+) [Li 2007]; p-chloromercuribenzoate (0.002 mM, inactivation) [Li 2007]
KM in Clostridium kluyveri: 0.04 mM for oxaloacetate (pH 8.0) [Li 2007]; 0.05 mM for acetyl-CoA (pH 8.0) [Li 2007]
Specific activity in Clostridium kluyveri: 1.3 µmol/min/mg (pH 8.0) [Li 2007]
Subunits in Clostridium kluyveri: x * 52100, calculated, x * 51000, SDS-PAGE [Li 2007]; x * 52100, calculated from sequence [Li 2007]
Molecular weight in Clostridium kluyveri: 51000 Da (x * 52100, calculated, x * 51000, SDS-PAGE) [Li 2007]; 52100 Da (x * 52100, calculated, x * 51000, SDS-PAGE) [Li 2007]; 52100 Da (x * 52100, calculated from sequence) [Li 2007]
Cloning in Clostridium kluyveri: expression in Escherichia coli [Li 2007]
Purification in Clostridium kluyveri: recombinant enzyme [Li 2007]
Renaturation in Clostridium kluyveri: enzyme inhibited by EDTA can be reactivated by Mg2+, Mn2+, Co2+ [Li 2007]
Names used in Clostridium kluyveri: Re-citrate synthase [Li 2007]

Protein in Dehalococcoides sp.: cbdbA1708 (P0DO96) (designated as EC 2.3.3.14 but does not have any homocitrate synthase activity) [Marco-Urrea 2011]
Substrates and products in Dehalococcoides sp.: acetyl-CoA + H2O + oxaloacetate -> citrate + CoA [Marco-Urrea 2011]; the protein does not have homocitrate synthase activity [Marco-Urrea 2011]
Metals and ions in Dehalococcoides sp.: Mn2+ (0.2 mM Mn2+ is required for full activity) [Marco-Urrea 2011]
Activators (+) in Dehalococcoides sp.: AMP (about 120% activity at 0.15 mM) [Marco-Urrea 2011]
Inhibitors (-) in Dehalococcoides sp.: ATP (about 40% residual activity at 5 mM) [Marco-Urrea 2011]; citrate (about 40% residual activity at 10 mM) [Marco-Urrea 2011]; L-lysine (about 80% residual activity at 0.5 mM) [Marco-Urrea 2011]; not influenced by 2-oxoglutarate [Marco-Urrea 2011]
Cloning in Dehalococcoides sp.: expressed in Escherichia coli BL21(DE3) cells [Marco-Urrea 2011]
Purification in Dehalococcoides sp.: Strep tag affinity column chromatography [Marco-Urrea 2011]
Names used in Dehalococcoides sp.: cbdbA1708 [Marco-Urrea 2011]; Re-citrate synthase [Marco-Urrea 2011]; Re-CS [Marco-Urrea 2011]

Protein in Clostridium cylindrosporum: studied in [Stern 1969]
Substrates and products in Clostridium cylindrosporum: acetyl-CoA + H2O + oxaloacetate -> citrate + CoA [Stern 1969]
Metals and ions in Clostridium cylindrosporum: citrate synthase in extracts is not activated by Mn2+ [Stern 1969]
Inhibitors (-) in Clostridium cylindrosporum: citrate synthase in extracts is not inhibited by EDTA [Stern 1969]

Protein in Dehalococcoides sp. CBDB1: cbdbA1708 (P0DO96) (designated as EC 2.3.3.14 but does not have any homocitrate synthase activity) [Marco-Urrea 2011]
Substrates and products in Dehalococcoides sp. CBDB1: acetyl-CoA + H2O + oxaloacetate -> citrate + CoA [Marco-Urrea 2011]; the protein does not have homocitrate synthase activity [Marco-Urrea 2011]

Protein in Syntrophus aciditrophicus ATCC 700169: studied in [Kim 2013]
Natural substrates and products in Syntrophus aciditrophicus ATCC 700169: acetyl-CoA + H2O + oxaloacetate -> (R)-citrate + CoA (specific substrates) [Kim 2013]
Substrates and products in Syntrophus aciditrophicus ATCC 700169: no activity with propionyl-CoA, 2-oxoglutarate, pyruvate, and 2-oxo-3-methylbutanoate [Kim 2013]

Protein in Acetivibrio thermocellus: studied in [Xiong 2018]
Function in Acetivibrio thermocellus: metabolism (Clostridium thermocellum carries both Re- and Si-citrate synthases, i.e. EC 2.3.3.3 and EC 2.3.3.1, respectively, to initiate the tricarboxic acid cycle) [Xiong 2018]
Names used in Acetivibrio thermocellus: CLO1313_RS03665 [Xiong 2018]

Protein in Desulfovibrio desulfuricans / Desulfovibrio vulgaris: studied in [Li 2007]
Names used in Desulfovibrio desulfuricans / Desulfovibrio vulgaris: Re-citrate synthase [Li 2007]

References:
[Gottschalk 1969] Gottschalk, G. Partial purification and some properties of the (R)-citrate synthase from Clostridium acidi-urici (1969), Eur. J. Biochem., 7, 301-106.
[Goschalk 1970] Goschalk, G.; Dittbrenner, S. Properties of (R)-citrate synthase from Clostridium acici-urici (1970), Hoppe-Seyler's Z. Physiol. chem., 351, 1183-1190.
[Dittbrenner 1969] Dittbrenner, S.; Chowdhury, A.A.; Gottschalk, G. The stereospecificity of the (R)-citrate synthase in the presence of p-chloromercuribenzoate (1969), Biochem. Biophys. Res. Commun., 36, 802-808.
[Stern 1969] Stern, J.R.; O'brien, R.W. Failure of ethylenediaminetetraacetate or manganese to affect (R)-citrate synthesis in Clostridium kluyveri and Clostridium cylndrosporum (1969), FEBS Lett., 4, 72-74.
[O'Brien 1969] O'Brien, R.W.; Stern, J.R. Reversal of the stereospecificity of the citrate synthase of Clostridium kluyveri by p-chloromercuribenzoate (1969), Biochem. Biophys. Res. Commun., 34, 271-276.
[Wunderwald 1971] Wunderwald, P.; Buckel, W.; Lenz, H.; Buschmeier, V.; Eggerer, H.; Gottschalk, G.; Cornforth, J.W.; Redmond, J.W.; Mallaby, R. Stereochemistry of the re-citrate-synthase reaction (1971), Eur. J. Biochem., 24, 216-221.
[Gottschalk 1972] Gottschalk, G.; Dittbrenner, S.; Lenz, H.; Eggerer, H. re-Citrate synthase reaction (1972), Eur. J. Biochem., 26, 455-461.
[Li 2007] Li, F.; Hagemeier, C.H.; Seedorf, H.; Gottschalk, G.; Thauer, R.K. Re-citrate synthase from Clostridium kluyveri is phylogenetically related to homocitrate synthase and isopropylmalate synthase rather than to Si-citrate synthase (2007), J. Bacteriol., 189, 4299-4304.
[Marco-Urrea 2011] Marco-Urrea, E.; Paul, S.; Khodaverdi, V.; Seifert, J.; von Bergen, M.; Kretzschmar, U.; Adrian, L. Identification and characterization of a Re-citrate synthase in Dehalococcoides strain CBDB1 (2011), J. Bacteriol., 193, 5171-5178.
[Kim 2015] Kim, M.; Le, H.M.; Xie, X.; Feng, X.; Tang, Y.J.; Mouttaki, H.; McInerney, M.J.; Buckel, W. Two pathways for glutamate biosynthesis in the syntrophic bacterium Syntrophus aciditrophicus (2015), Appl. Environ. Microbiol., 81, 8434-8444.
[Kim 2013] Kim, M.; Le, H.; McInerney, M.J.; Buckel, W. Identification and characterization of re-citrate synthase in Syntrophus aciditrophicus (2013), J. Bacteriol., 195, 1689-1696.
[Xiong 2018] Xiong, W.; Lo, J.; Chou, K.; Wu, C.; Magnusson, L.; Dong, T.; Maness, P. Isotope-assisted metabolite analysis sheds light on central carbon metabolism of a model cellulolytic bacterium Clostridium thermocellum (2018), Front. Microbiol., 9, 1947 .